Coenzyme F420 biosynthesis in Methanocaldococcus infernus (strain DSM 11812 / JCM 15783 / ME)

Class: Cofactor biosynthesis

Member: 2-amino-5-formylamino-6-ribosylaminopyrimidin-4(3H)-one 5'-monophosphate deformylase, gene arfB (Metin_0294), UniProt D5VQW1, EC 3.5.1.102
  2-amino-5-formylamino-6-(5-phospho-D-ribosylamino)pyrimidin-4(3H)-one + H2O = 2,5-diamino-6-(1-D-ribosylamino)pyrimidin-4(3H)-one 5'-phosphate + formate + H(+) [RHEA:27282]
  Cofactors: Fe(2+), Zn(2+)
  Function: Catalyzes the hydrolysis of the formamide of 2-amino-5-formylamino-6-ribosylamino-4(3H)-pyrimidinone 5'-monophosphate (FAPy) to form 2,5-diamino-6-ribosylamino-4(3H)-pyrimidinone 5'-phosphate (APy).
  Evidence for the pathway: by sequence model
Member: 2-phospho-L-lactate guanylyltransferase, gene cofC (Metin_1017), UniProt D5VSX2, EC 2.7.7.68
  (2S)-2-phospholactate + GTP + H(+) = (2S)-lactyl-2-diphospho-5'-guanosine + diphosphate [RHEA:63424]
  Evidence for the pathway: by sequence model
